Pathway figure: Complement dysregulation in complement-mediated HUS Complement activation initiated by any of the three pathways (classical, alternative, or lectin pathway) leads to C3 activation and C3 convertase formation on C3-opsonized surfaces
Paper: Complement in Thrombotic Microangiopathies: Unraveling Ariadne's Thread Into the Labyrinth of Complement Therapeutics. Eleni Gavriilaki, et al. Front Immunol. 2019;10:337. PMC6413705, F1
Possible Homo sapiens genes, matched automatically to the figure's text: C3, VTN, C5, FH, DGKE, THBD

Caption: Complement dysregulation in complement-mediated HUS Complement activation initiated by any of the three pathways (classical, alternative, or lectin pathway) leads to C3 activation and C3 convertase formation on C3-opsonized surfaces. C3 activation through the alternative pathway of complement (APC) amplifies this response (APC amplification loop), culminating in pronounced C3 fragment deposition on complement-targeted surfaces (proximal complement). In the presence of increased surface density of deposited C3b, the terminal (lytic) pathway is triggered, leading to membrane attack complex (MAC) formation on the surface of target cells. Dysregulated or excessive complement activation mainly affects renal endothelial cells which show increased susceptibility to complement attack due to a deteriorating glycocalyx in pathologies such as CM-HUS (terminal complement). Complement alternative pathway dysregulation results from loss-of-function mutations in regulatory factors (Factor H, I, THBD/thrombomodulin, and vitronectin/VTN in aHUS) shown in red, gain-of-function mutations (C3 and Factor B) shown in green, and DGKE mutations shown in black, indicating the unknown effect on complement cascade.
